1-((1-O-octadecyl-2-O-methylglycero)phospho)-3-deoxy-myo-inositol
Homo sapiens, Comparative Toxicogenomics Database, MeSH C435044

Interactions in context:
- 1-((1-O-octadecyl-2-O-methylglycero)phospho)-3-deoxy-myo-inositol inhibits the reaction [tricarbonyldichlororuthenium (II) dimer results in increased expression of HMOX1 protein] (PMID 26385185)
- 1-((1-O-octadecyl-2-O-methylglycero)phospho)-3-deoxy-myo-inositol inhibits the reaction [tricarbonyldichlororuthenium (II) dimer results in increased phosphorylation of MAPK8 protein] (PMID 26385185)
- 1-((1-O-octadecyl-2-O-methylglycero)phospho)-3-deoxy-myo-inositol inhibits the reaction [tricarbonyldichlororuthenium (II) dimer results in increased phosphorylation of MAPK9 protein] (PMID 26385185)

Effects on cell and tissue processes:
- 1-((1-O-octadecyl-2-O-methylglycero)phospho)-3-deoxy-myo-inositol inhibits the reaction [tricarbonyldichlororuthenium (II) dimer results in increased positive regulation of p38MAPK cascade], in Myocytes, Cardiac, Cells, Cultured (PMID 26385185)
